Organism: Salmonella dublin (strain CT_02021853)

Sub-pathway: CMP-3-deoxy-D-manno-octulosonate from 3-deoxy-D-manno-octulosonate and CTP
Step 1 of 1: 3-deoxy-manno-octulosonate cytidylyltransferase, gene kdsB (SeD_A1053), UniProt B5FQ61, EC 2.7.7.38
  3-deoxy-alpha-D-manno-oct-2-ulosonate + CTP = CMP-3-deoxy-beta-D-manno-octulosonate + diphosphate [RHEA:23448]
  Location: Cytoplasm
  Function: Activates KDO (a required 8-carbon sugar) for incorporation into bacterial lipopolysaccharide in Gram-negative bacteria.
  Evidence for the pathway: by sequence model

Pathway: CMP-3-deoxy-D-manno-octulosonate biosynthesis (nucleotide-sugar biosynthesis) in Salmonella dublin (strain CT_02021853).
